Relations of Homo sapiens COX6A1 in Recon X, through Pathway Commons
Pathway Commons derived these pairs by rule from the database's reactions. Any PMIDs belong to those reactions, and may not test the pair.

COX6A1 catalyses a step that follows the step catalysed by ALDH1B1 [PMID 10453733, 10869362, 11047755, 12241082]; ALDH2 [PMID 10453733, 10869362, 11047755, 12241082]; ALDH3A2 [PMID 10453733, 10869362, 11047755, 12241082]; ALDH7A1 [PMID 10453733, 10869362, 11047755, 12241082]; ALDH9A1 [PMID 10453733, 10869362, 11047755, 12241082]; CYB5D1 [PMID 10869362, 12241082, 18831974]; SUOX [PMID 10869362, 12241082, 14729666]; VNN1 [PMID 10453733, 10869362, 11047755, 12241082]; VNN2 [PMID 10453733, 10869362, 11047755, 12241082]; VNN3P [PMID 10453733, 10869362, 11047755, 12241082].
COX6A1 catalyses a step that precedes the step catalysed by ALDH1B1 [PMID 10453733, 10869362, 11047755, 12241082]; ALDH2 [PMID 10453733, 10869362, 11047755, 12241082]; ALDH3A2 [PMID 10453733, 10869362, 11047755, 12241082]; ALDH7A1 [PMID 10453733, 10869362, 11047755, 12241082]; ALDH9A1 [PMID 10453733, 10869362, 11047755, 12241082]; CYB5D1 [PMID 10869362, 12241082, 18831974]; SOD2 [PMID 9376114, 10869362, 12241082, 12649272]; SUOX [PMID 10869362, 12241082, 14729666]; VNN1 [PMID 10453733, 10869362, 11047755, 12241082]; VNN2 [PMID 10453733, 10869362, 11047755, 12241082]; VNN3P [PMID 10453733, 10869362, 11047755, 12241082].
COX6A1 controls consumption of ferrocytochrome c [PMID 10869362, 12241082].
COX6A1 controls production of ferricytochrome c [PMID 10869362, 12241082]; superoxide [PMID 10869362, 12241082].
COX6A1 is in a complex with COX4I1 [PMID 14681455, 30030361, 30030519]; COX4I2; COX5A [PMID 14681455, 30030361, 30030519]; COX5B [PMID 14681455, 30030361, 30030519]; COX6A2; COX6B1 [PMID 14681455, 30030361, 30030519]; COX6B2; COX6C [PMID 14681455, 30030361, 30030519]; COX7A1; COX7A2 [PMID 14681455, 30030361, 30030519]; COX7A2L; COX7B [PMID 14681455, 30030361, 30030519]; COX7B2; COX7C [PMID 14681455, 30030361, 30030519]; COX8A [PMID 14681455, 30030361, 30030519]; COX8C.